# Valiolone
KEGG compound C12113

[Properties]
Formula: C7H12O6
Exact mass: 192.0634
Mol weight: 192.1666

[Cross-references]
PubChem: 14260
ChEBI: 29704
NIKKAJI: J1.099.375J
